MNXR119830: reaction in the MetaNetX namespace

Reaction: (7Z,10Z,13Z,16Z,19Z)-docosapentaenoyl-CoA + malonyl-CoA + H(+) = CO2 + (9Z,12Z,15Z,18Z,21Z)-3-oxotetracosapentaenoyl-CoA + CoA
Mass and charge balanced.
EC numbers: 2.3.1

The same reaction in each source database:
- MetaCyc RXN-16082: malonyl-CoA + (7Z,10Z,13Z,16Z,19Z)-docosapentaenoyl-CoA + H+ => (9Z,12Z,15Z,18Z,21Z)-3-oxotetracosapentaenoyl-CoA + coenzyme A + CO2
- Rhea 36491: (7Z,10Z,13Z,16Z,19Z)-docosapentaenoyl-CoA + malonyl-CoA + H(+) = (9Z,12Z,15Z,18Z,21Z)-3-oxotetracosapentaenoyl-CoA + CO2 + CoA
- ModelSEED rxn46895: H+ + Malonyl-CoA + (7Z,10Z,13Z,16Z,19Z)-Docosapentaenoyl-CoA = CoA + CO2 + (9Z,12Z,15Z,18Z,21Z)-3-oxotetracosa-9,12,15,18,21-pentaenoyl-CoA
